hanpo-GEM: Biosynthesis of secondary metabolites (part 2 of 2)
Organism: Ogataea polymorpha
374 reactions and 256 genes.

reaction | equation | compartment | EC | gene rule | PMID
ornithine transacetylase | L-glutamate + N(2)-acetyl-L-ornithine => N-acetyl-L-glutamate + ornithine | mitochondrion | 2.3.1.1, 2.3.1.35 | Hanpo2_93702 | -
isocitrate dehydrogenase | isocitrate + NADP(+) => 2-oxoglutarate + CO2 + NADPH | mitochondrion | 1.1.1.42 | Hanpo2_16487 or Hanpo2_75230 | 1989987, 8099357
aldehyde dehydrogenase (indole-3-acetaldehyde, NADP) | H2O + indol-3-ylacetaldehyde + NADP(+) => 2 H+ + indole-3-acetate + NADPH | mitochondrion | 1.2.1.5 | Hanpo2_16609 or Hanpo2_16656 or Hanpo2_16764 or Hanpo2_50694 or Hanpo2_92047 or Hanpo2_92307 or Hanpo2_94101 | 9675847
3-isopropylmalate dehydratase | (2R,3S)-3-isopropylmalate <=> 2-isopropylmaleic acid + H2O | cytoplasm | 4.2.1.33 | Hanpo2_81353 | 3071717
3-isopropylmalate dehydrogenase | (2R,3S)-3-isopropylmalate + NAD => (2S)-2-isopropyl-3-oxosuccinate + H+ + NADH | cytoplasm | 1.1.1.85 | Hanpo2_17429 | 6297759
2-oxo-4-methyl-3-carboxypentanoate decarboxylation | (2S)-2-isopropyl-3-oxosuccinate + H+ => 4-methyl-2-oxopentanoate + CO2 | cytoplasm | 2.6.1.42 | Hanpo2_15169 | -
4-hydroxy-L-threonine synthase | 4-(phosphonooxy)-L-threonine + H2O => 4-hydroxy-L-threonine + phosphate | cytoplasm | 4.2.3.1 | Hanpo2_15166 | 8082795
acetyl-CoA C-acyltransferase (palmitoyl-CoA) | 3-oxooctadecanoyl-CoA + CoA => acetyl-CoA + palmitoyl-CoA | peroxisome | 2.3.1.16 | Hanpo2_16634 or Hanpo2_93183 | -
citrate synthase, peroxisomal | acetyl-CoA + H2O + oxaloacetate => citrate + CoA + H+ | peroxisome | 2.3.3.16 | Hanpo2_16058 | 10587442
malate synthase | acetyl-CoA + glyoxylate + H2O => (S)-malate + CoA + H+ | peroxisome | 2.3.3.9 | Hanpo2_98584 | 11846793
malate dehydrogenase, peroxisomal | (S)-malate + NAD <=> H+ + NADH + oxaloacetate | peroxisome | 1.1.1.37 | Hanpo2_16957 or Hanpo2_83598 | 9175438
aspartate transaminase | 2-oxoglutarate + L-aspartate <=> L-glutamate + oxaloacetate | peroxisome | 2.6.1.1 | Hanpo2_15884 or Hanpo2_96725 | 9288922
tyrosine transaminase | 3-(4-hydroxyphenyl)pyruvate + L-glutamate => 2-oxoglutarate + L-tyrosine | peroxisome | 2.6.1.1 | Hanpo2_15884 or Hanpo2_96725 | -
L-erythro-4-hydroxyglutamate:2-oxoglutarate aminotransferase | 2-oxoglutarate + erythro-4-hydroxy-L-glutamic acid => 4-hydroxy-2-oxoglutarate + L-glutamate | peroxisome | 2.6.1.1 | Hanpo2_15884 or Hanpo2_96725 | -
acyl-CoA oxidase (hexadecanoyl-CoA) | oxygen + palmitoyl-CoA => hexadec-2-enoyl-CoA + hydrogen peroxide | peroxisome | 1.3.3.6 | Hanpo2_15513 | -
acetyl-CoA C-acyltransferase (tetracosanoyl-CoA) | 3-oxohexacosanoyl-CoA + CoA => acetyl-CoA + tetracosanoyl-CoA | peroxisome | 2.3.1.16 | Hanpo2_16634 or Hanpo2_93183 | -
acyl-CoA oxidase (tetracosanoyl-CoA) | oxygen + tetracosanoyl-CoA => hydrogen peroxide + trans-tetracos-2-enoyl-CoA | peroxisome | 1.3.3.6 | Hanpo2_15513 | 12697341
acetyl-CoA C-acyltransferase (myristoyl-CoA) | 3-oxopalmitoyl-CoA + CoA => acetyl-CoA + myristoyl-CoA | peroxisome | 2.3.1.16 | Hanpo2_16634 or Hanpo2_93183 | -
acyl-CoA oxidase (tetradecanoyl-CoA) | myristoyl-CoA + oxygen => hydrogen peroxide + trans-tetradec-2-enoyl-CoA | peroxisome | 1.3.3.6 | Hanpo2_15513 | -
acetyl-CoA C-acyltransferase (lauroyl-CoA) | 3-oxotetradecanoyl-CoA + CoA => acetyl-CoA + lauroyl-CoA | peroxisome | 2.3.1.16 | Hanpo2_16634 or Hanpo2_93183 | -
acyl-CoA oxidase (dodecanoyl-CoA) | lauroyl-CoA + oxygen => hydrogen peroxide + trans-dodec-2-enoyl-CoA | peroxisome | 1.3.3.6 | Hanpo2_15513 | -
acetyl-CoA C-acyltransferase (octanoyl-CoA) | 3-oxodecanoyl-CoA + CoA => acetyl-CoA + octanoyl-CoA | peroxisome | 2.3.1.16 | Hanpo2_16634 or Hanpo2_93183 | -
acyl-CoA oxidase (octanoyl-CoA) | octanoyl-CoA + oxygen => hydrogen peroxide + trans-oct-2-enoyl-CoA | peroxisome | 1.3.3.6 | Hanpo2_15513 | 12697341
acetyl-CoA C-acyltransferase (decanoyl-CoA) | 3-oxolauroyl-CoA + CoA => acetyl-CoA + decanoyl-CoA | peroxisome | 2.3.1.16 | Hanpo2_16634 or Hanpo2_93183 | -
acyl-CoA oxidase (decanoyl-CoA) | decanoyl-CoA + oxygen => hydrogen peroxide + trans-dec-2-enoyl-CoA | peroxisome | 1.3.3.6 | Hanpo2_15513 | -
acetyl-CoA synthetase nuclear | acetate + ATP + CoA => acetyl-CoA + AMP + diphosphate | nucleus | 6.2.1.1 | Hanpo2_15301 or Hanpo2_15387 | 16857587
acyl-CoA oxidase (hexacosanoyl-CoA) | hexacosanoyl-CoA + oxygen => hydrogen peroxide + trans-hexacos-2-enoyl-CoA | peroxisome | 1.3.3.6 | Hanpo2_15513 | -
adenosine monophosphate deaminase | AMP + H+ + H2O => ammonium + IMP | cytoplasm | 3.5.4.6 | Hanpo2_96086 | -
adenylate kinase | AMP + ATP => 2 ADP | cytoplasm | 2.7.4.3 | Hanpo2_23810 or Hanpo2_6139 or Hanpo2_74692 or Hanpo2_99034 | -
adenylate kinase | AMP + ATP => 2 ADP | mitochondrion | 2.7.4.10 | Hanpo2_23810 or Hanpo2_6139 or Hanpo2_74692 | -
adenylate kinase (GTP) | AMP + GTP <=> ADP + GDP | mitochondrion | 2.7.4.10 | Hanpo2_23810 or Hanpo2_6139 or Hanpo2_74692 | -
mitochondrial alcohol dehydrogenase | acetaldehyde + H+ + NADH => ethanol + NAD | mitochondrion | 1.1.1.1 | Hanpo2_15412 or Hanpo2_82460 or OLD_rhto_RHTO_04708 | 12499363
aldehyde dehydrogenase (2-methylbutanol, NAD) | 2-methylbutanal + H+ + NADH => 2-methylbutanol + NAD | mitochondrion | 1.1.1.1 | Hanpo2_15412 or Hanpo2_82460 or OLD_rhto_RHTO_04708 | 12499363
aldehyde dehydrogenase (2-phenylethanol, NAD) | H+ + NADH + phenylacetaldehyde => 2-phenylethanol + NAD | cytoplasm | 1.1.1.-, 1.1.1.1, 1.1.1.284 | Hanpo2_15412 or Hanpo2_82460 or Hanpo2_97210 | 12702265
aldehyde dehydrogenase (2-phenylethanol, NAD) | H+ + NADH + phenylacetaldehyde => 2-phenylethanol + NAD | mitochondrion | 1.1.1.1 | Hanpo2_15412 or Hanpo2_82460 or OLD_rhto_RHTO_04708 | 12499363
aldehyde dehydrogenase (2-phenylethanol, NADP) | H+ + NADPH + phenylacetaldehyde => 2-phenylethanol + NADP(+) | cytoplasm | 1.1.1.2 | Hanpo2_15478 or Hanpo2_15480 or Hanpo2_16382 or Hanpo2_16921 or Hanpo2_81378 | 11742541, 12423374
aldehyde dehydrogenase (3-aminopropanal, NAD) | 3-aminopropanal + H2O + NAD => beta-alanine + 2 H+ + NADH | cytoplasm | 1.2.1.3 | Hanpo2_16764 or Hanpo2_50694 or Hanpo2_92047 or Hanpo2_92307 or Hanpo2_94101 or Hanpo2_98060 or OLD_rhto_RHTO0S_21e01882g | 12586697
aldehyde dehydrogenase (acetylaldehyde, NAD) | acetaldehyde + H2O + NAD => acetate + 2 H+ + NADH | mitochondrion | 1.2.1.5 | Hanpo2_16764 or Hanpo2_50694 or Hanpo2_92047 or Hanpo2_92307 or Hanpo2_94101 | 15256563
aldehyde dehydrogenase (indole-3-acetaldehyde, NAD) | H2O + indol-3-ylacetaldehyde + NAD => 2 H+ + indole-3-acetate + NADH | mitochondrion | 1.2.1.5 | Hanpo2_16764 or Hanpo2_50694 or Hanpo2_92047 or Hanpo2_92307 or Hanpo2_94101 | -
aldehyde dehydrogenase (isoamyl alcohol, NAD) | 3-methylbutanal + H+ + NADH => isoamylol + NAD | mitochondrion | 1.1.1.1 | Hanpo2_15412 or Hanpo2_82460 or OLD_rhto_RHTO_04708 | 12499363
aldehyde dehydrogenase (isobutyl alcohol, NAD) | H+ + isobutyraldehyde + NADH => isobutanol + NAD | mitochondrion | 1.1.1.1 | Hanpo2_15412 or Hanpo2_82460 or OLD_rhto_RHTO_04708 | 12499363
aldehyde dehydrogenase (phenylacetaldehyde, NAD) | H2O + NAD + phenylacetaldehyde => 2 H+ + NADH + phenylacetic acid | cytoplasm | 1.2.1.3 | Hanpo2_16764 or Hanpo2_50694 or Hanpo2_92047 or Hanpo2_92307 or Hanpo2_94101 | 8801420
aldehyde dehydrogenase (tryptophol, NAD) | H+ + indol-3-ylacetaldehyde + NADH => NAD + tryptophol | mitochondrion | 1.1.1.1 | Hanpo2_15412 or Hanpo2_82460 or OLD_rhto_RHTO_04708 | 12499363
Aminobutyraldehyde dehydrogenase | 4-aminobutanal + H2O + NAD => gamma-aminobutyrate + 2 H+ + NADH | mitochondrion | 1.2.1.5 | Hanpo2_16764 or Hanpo2_50694 or Hanpo2_92047 or Hanpo2_92307 or Hanpo2_94101 | -
asparagine synthase (glutamine-hydrolysing) | ATP + H2O + L-aspartate + L-glutamine => AMP + diphosphate + H+ + L-asparagine + L-glutamate | cytoplasm | 6.3.5.4 | Hanpo2_96855 | 9881155
aspartate kinase | ATP + L-aspartate => 4-phospho-L-aspartate + ADP | cytoplasm | 2.7.2.4 | Hanpo2_76258 | 9315655
aspartate-semialdehyde dehydrogenase | 4-phospho-L-aspartate + H+ + NADPH => L-aspartate 4-semialdehyde + NADP(+) + phosphate | cytoplasm | 1.2.1.11 | Hanpo2_17263 | 2570346
homoserine dehydrogenase (NADH) | H+ + L-aspartate 4-semialdehyde + NADH => L-homoserine + NAD | cytoplasm | 1.1.1.3 | Hanpo2_15378 | 8500624, 11341914
homoserine kinase | ATP + L-homoserine => ADP + H+ + O-phospho-L-homoserine | cytoplasm | 2.7.1.39 | Hanpo2_74411 | 8973190
threonine synthase | H2O + O-phospho-L-homoserine => L-threonine + phosphate | cytoplasm | 4.2.3.1 | Hanpo2_15166 | 8082795
threonine aldolase | L-threonine => acetaldehyde + L-glycine | cytoplasm | 4.1.2.48 | Hanpo2_16983 or Hanpo2_45989 | 9151955
homoserine dehydrogenase (NADP) | H+ + L-aspartate 4-semialdehyde + NADPH => L-homoserine + NADP(+) | cytoplasm | 1.1.1.3 | Hanpo2_15378 | 8500624
C-5 sterol desaturase | episterol + H+ + NADPH + oxygen => ergosta-5,7,24(28)-trien-3beta-ol + 2 H2O + NADP(+) | cytoplasm | 1.14.19.20 | Hanpo2_76469 | -
catalase | 2 hydrogen peroxide => 2 H2O + oxygen | cytoplasm | 1.11.1.6 | Hanpo2_95533 | 3536508
catalase | 2 hydrogen peroxide => 2 H2O + oxygen | peroxisome | 1.11.1.6 | Hanpo2_95533 | 9931255
cis-prenyltransferase step 01 | farnesyl diphosphate + isopentenyl diphosphate => diphosphate + geranylgeranyl diphosphate | lipid particle | 2.5.1.87 | Hanpo2_15141 or Hanpo2_16304 | 12702274
cis-prenyltransferase step 02 | geranylgeranyl diphosphate + isopentenyl diphosphate => diphosphate + pentaprenyl diphosphate | lipid particle | 2.5.1.87 | Hanpo2_15141 or Hanpo2_16304 | 12702274
cis-prenyltransferase step 03 | isopentenyl diphosphate + pentaprenyl diphosphate => diphosphate + hexaprenyl diphosphate | lipid particle | 2.5.1.87 | Hanpo2_15141 or Hanpo2_16304 | 12702274
cis-prenyltransferase step 04 | hexaprenyl diphosphate + isopentenyl diphosphate => diphosphate + heptaprenyl diphosphate | lipid particle | 2.5.1.87 | Hanpo2_15141 or Hanpo2_16304 | 12702274
cis-prenyltransferase step 05 | heptaprenyl diphosphate + isopentenyl diphosphate => diphosphate + octaprenyl diphosphate | lipid particle | 2.5.1.87 | Hanpo2_15141 or Hanpo2_16304 | 12702274
cis-prenyltransferase step 06 | isopentenyl diphosphate + octaprenyl diphosphate => diphosphate + nonaprenyl diphosphate | lipid particle | 2.5.1.87 | Hanpo2_15141 or Hanpo2_16304 | 12702274
cis-prenyltransferase step 07 | isopentenyl diphosphate + nonaprenyl diphosphate => decaprenyl diphosphate + diphosphate | lipid particle | 2.5.1.87 | Hanpo2_15141 or Hanpo2_16304 | 12702274
cis-prenyltransferase step 08 | decaprenyl diphosphate + isopentenyl diphosphate => diphosphate + undecaprenyl diphosphate | lipid particle | 2.5.1.87 | Hanpo2_15141 or Hanpo2_16304 | 12702274
cis-prenyltransferase step 09 | isopentenyl diphosphate + undecaprenyl diphosphate => diphosphate + dodecaprenyl diphosphate | lipid particle | 2.5.1.87 | Hanpo2_15141 or Hanpo2_16304 | 12702274
cis-prenyltransferase step 10 | dodecaprenyl diphosphate + isopentenyl diphosphate => diphosphate + tridecaprenyl diphosphate | lipid particle | 2.5.1.87 | Hanpo2_15141 or Hanpo2_16304 | 12702274
cis-prenyltransferase step 11 | isopentenyl diphosphate + tridecaprenyl diphosphate => diphosphate + tetradecaprenyl diphosphate | lipid particle | 2.5.1.87 | Hanpo2_15141 or Hanpo2_16304 | 12702274
cis-prenyltransferase step 12 | isopentenyl diphosphate + tetradecaprenyl diphosphate => diphosphate + pentadecaprenyl diphosphate | lipid particle | 2.5.1.87 | Hanpo2_15141 or Hanpo2_16304 | 12702274
cis-prenyltransferase step 13 | isopentenyl diphosphate + pentadecaprenyl diphosphate => diphosphate + hexadecaprenyl diphosphate | lipid particle | 2.5.1.87 | Hanpo2_15141 or Hanpo2_16304 | 12702274
cis-prenyltransferase step 14 | hexadecaprenyl diphosphate + isopentenyl diphosphate <=> diphosphate + heptadecaprenyl diphosphate | lipid particle | 2.5.1.87 | Hanpo2_15141 or Hanpo2_16304 | 12702274
cis-prenyltransferase step 15 | heptadecaprenyl diphosphate + isopentenyl diphosphate <=> diphosphate + octadecaprenyl diphosphate | lipid particle | 2.5.1.87 | Hanpo2_15141 or Hanpo2_16304 | 12702274
cis-prenyltransferase step 16 | isopentenyl diphosphate + octadecaprenyl diphosphate => diphosphate + nonadecaprenyl diphosphate | lipid particle | 2.5.1.87 | Hanpo2_15141 or Hanpo2_16304 | 12702274
cis-prenyltransferase step 17 | isopentenyl diphosphate + nonadecaprenyl diphosphate => diphosphate + icosaprenyl diphosphate | lipid particle | 2.5.1.87 | Hanpo2_15141 or Hanpo2_16304 | 12702274
cis-prenyltransferase step 18 | icosaprenyl diphosphate + isopentenyl diphosphate => diphosphate + henicosaprenyl diphosphate | lipid particle | 2.5.1.87 | Hanpo2_15141 or Hanpo2_16304 | 12702274
cis-prenyltransferase step 19 | henicosaprenyl diphosphate + isopentenyl diphosphate => diphosphate + docosaprenyl diphosphate | lipid particle | 2.5.1.87 | Hanpo2_15141 or Hanpo2_16304 | 12702274
citrate to cis-aconitate(3-), cytoplasmic | citrate <=> cis-aconitate + H2O | cytoplasm | 4.2.1.3 | Hanpo2_17490 or Hanpo2_86856 | 15975908
cis-aconitate(3-) to isocitrate | cis-aconitate + H2O <=> isocitrate | cytoplasm | 4.2.1.3 | Hanpo2_17490 or Hanpo2_86856 | 15975908
isocitrate lyase | isocitrate => glyoxylate + succinate | cytoplasm | 4.1.3.1, 4.1.3.30 | Hanpo2_17519 | -
cystathionine gamma-synthase | L-cysteine + O-acetyl-L-homoserine => acetate + H+ + L-cystathionine | cytoplasm | 2.5.1.48 | Hanpo2_15783 | 10821189
cystathionine b-lyase | H2O + L-cystathionine => ammonium + L-homocysteine + pyruvate | cytoplasm | 4.4.1.8 | Hanpo2_47169 | 10922376
5-methyltetrahydropteroyltriglutamate-homocysteine S-methyltransferase | 5-methyltetrahydropteroyltri-L-glutamic acid + L-homocysteine => L-methionine + tetrahydropteroyltri-L-glutamic acid | cytoplasm | 2.1.1.14 | Hanpo2_17032 | 3542720
methionine adenosyltransferase | ATP + H2O + L-methionine => diphosphate + phosphate + S-adenosyl-L-methionine | cytoplasm | 2.5.1.6 | Hanpo2_9131 | 194884
S-adenosyl-methionine delta-24-sterol-c-methyltransferase | S-adenosyl-L-methionine + zymosterol => fecosterol + H+ + S-adenosyl-L-homocysteine | cytoplasm | 2.1.1.41 | Hanpo2_98634 | -
uroporphyrinogen methyltransferase | 2 S-adenosyl-L-methionine + uroporphyrinogen III => H+ + precorrin-2 + 2 S-adenosyl-L-homocysteine | cytoplasm | 2.1.1.107 | Hanpo2_15927 | -
methionine synthase | 5-methyltetrahydrofolate + L-homocysteine => H+ + L-methionine + THF | cytoplasm | 2.1.1.14 | Hanpo2_17032 | 16083849
formaldehyde dehydrogenase | formaldehyde + glutathione + NAD => H+ + NADH + S-formylglutathione | cytoplasm | 1.1.1.-, 1.1.1.1, 1.1.1.284 | Hanpo2_97210 | -
glucan 1,4-alpha-glucosidase | glycogen + H2O => D-glucose | cytoplasm | 2.4.1.25, 3.2.1.33 | Hanpo2_88763 | 11094287
hexokinase (D-glucose:ATP) | ATP + D-glucose => ADP + D-glucose 6-phosphate + H+ | cytoplasm | 2.7.1.1, 2.7.1.2 | Hanpo2_51058 or Hanpo2_99403 | 6394965
phosphoglucomutase | D-glucose 6-phosphate <=> D-glucose 1-phosphate | cytoplasm | 5.4.2.2 | Hanpo2_102034 | 18042468, 8119301
glutamate-5-semialdehyde dehydrogenase | H+ + L-gamma-glutamyl phosphate + NADPH => L-glutamic 5-semialdehyde + NADP(+) + phosphate | cytoplasm | 1.2.1.41 | Hanpo2_16996 | -
glycogen phosphorylase | glycogen + phosphate => D-glucose 1-phosphate | cytoplasm | 2.4.1.1 | Hanpo2_15696 | -
GTP cyclohydrolase II | GTP + 3 H2O => 2,5-diamino-4-hydroxy-6-(5-phosphoribosylamino)pyrimidine + diphosphate + formate + 2 H+ | cytoplasm | 3.5.4.25 | Hanpo2_16289 | -
hexokinase (D-fructose:ATP) | ATP + D-fructose => ADP + D-fructose 6-phosphate + H+ | cytoplasm | 2.7.1.1 | Hanpo2_51058 or Hanpo2_99403 | -
hexokinase (D-mannose:ATP) | ATP + D-mannose => ADP + D-mannose 6-phosphate + H+ | cytoplasm | 2.7.1.1 | Hanpo2_51058 or Hanpo2_99403 | -
phosphomannomutase | D-mannose 1-phosphate <=> D-mannose 6-phosphate | cytoplasm | 5.4.2.8 | Hanpo2_90468 | -
isocitrate dehydrogenase (NADP+), peroxisomal | isocitrate + NADP(+) => 2-oxoglutarate + CO2 + NADPH | peroxisome | 1.1.1.42 | Hanpo2_16487 or Hanpo2_75230 | 9175438
itaconate-CoA ligase (ADP-forming) | ATP + CoA + itaconate <=> ADP + itaconyl-CoA + phosphate | mitochondrion | 6.2.1.5 | Hanpo2_17475 and Hanpo2_52668 | 9874242
L-allo-threonine aldolase | L-allothreonine => acetaldehyde + L-glycine | cytoplasm | 4.1.2.48 | Hanpo2_16983 or Hanpo2_45989 | 9151955
L-hydroxyproline reductase (NADP) | 1-pyrroline-3-hydroxy-5-carboxylic acid + 2 H+ + NADPH => L-proline + NADP(+) | cytoplasm | 1.5.1.2 | Hanpo2_15878 | -
L-threonine deaminase | L-threonine => 2-oxobutanoate + ammonium | mitochondrion | 4.3.1.19 | Hanpo2_15860 | 3289762
2-aceto-2-hydroxybutanoate synthase | 2-oxobutanoate + H+ + pyruvate => (S)-2-acetyl-2-hydroxybutanoate + CO2 | mitochondrion | 2.2.1.6 | (Hanpo2_15610 and Hanpo2_15448) or Hanpo2_15448 | 8972574
ketol-acid reductoisomerase (2-aceto-2-hydroxybutanoate) | (S)-2-acetyl-2-hydroxybutanoate + H+ + NADPH => (2R,3R)-2,3-dihydroxy-3-methylpentanoate + NADP(+) | mitochondrion | 1.1.1.86 | Hanpo2_44799 | 3027658
dihydroxy-acid dehydratase (2,3-dihydroxy-3-methylpentanoate) | (2R,3R)-2,3-dihydroxy-3-methylpentanoate => (S)-3-methyl-2-oxopentanoate + H2O | mitochondrion | 4.2.1.9 | Hanpo2_103051 | 14576278
lanosterol synthase | (S)-2,3-epoxysqualene => lanosterol | cytoplasm | 5.4.99.7 | Hanpo2_16559 | -
cytochrome P450 lanosterol 14-alpha-demethylase (NADP) | 2 H+ + lanosterol + 3 NADPH + 3 oxygen => 4,4-dimethyl-5alpha-cholesta-8,14,24-trien-3beta-ol + formate + 4 H2O + 3 NADP(+) | cytoplasm | 1.14.13.70, 1.6.2.4 | Hanpo2_16318 and Hanpo2_16447 | 10622712
C-14 sterol reductase | 4,4-dimethyl-5alpha-cholesta-8,14,24-trien-3beta-ol + H+ + NADPH => 14-demethyllanosterol + NADP(+) | cytoplasm | 1.3.1.70 | Hanpo2_24996 | -
mannose-1-phosphate guanylyltransferase | D-mannose 1-phosphate + GTP + H+ => diphosphate + GDP-alpha-D-mannose | cytoplasm | 2.7.7.13 | Hanpo2_92206 or OLD_rhto_RHTO0S_05e02982g | -
methylisocitrate lyase | (2S,3R)-3-hydroxybutane-1,2,3-tricarboxylic acid => pyruvate + succinate | mitochondrion | 4.1.3.30 | Hanpo2_17519 | 16332871
acetolactate synthase | H+ + 2 pyruvate => 2-acetyllactic acid + CO2 | mitochondrion | 2.2.1.6 | (Hanpo2_15610 and Hanpo2_15448) or Hanpo2_15448 | 8972574
acetohydroxy acid isomeroreductase | 2-acetyllactic acid + H+ + NADPH => (R)-2,3-dihydroxy-3-methylbutanoate + NADP(+) | mitochondrion | 1.1.1.86 | Hanpo2_44799 | 8972574
dihydroxy-acid dehydratase (2,3-dihydroxy-3-methylbutanoate) | (R)-2,3-dihydroxy-3-methylbutanoate => 3-methyl-2-oxobutanoate + H2O | mitochondrion | 4.2.1.9 | Hanpo2_103051 | 14576278
pyruvate dehydrogenase | CoA + NAD + pyruvate => acetyl-CoA + CO2 + NADH | mitochondrion | 1.2.4.1, 1.8.1.4, 2.3.1.12 | (Hanpo2_15670 and Hanpo2_16822 and Hanpo2_91309 and Hanpo2_16409 and Hanpo2_15951) or OLD_rhto_RHTO_03059 | 8433986
nucleoside diphosphate kinase | ATP + dADP => ADP + dATP | cytoplasm | 2.7.4.6 | Hanpo2_16755 | -
nucleoside diphosphate kinase | ATP + dCDP => ADP + dCTP | cytoplasm | 2.7.4.6 | Hanpo2_16755 | -
nucleoside diphosphate kinase | ATP + dGDP => ADP + dGTP | cytoplasm | 2.7.4.6 | Hanpo2_16755 | -
nucleoside diphosphate kinase | ATP + dTDP => ADP + dTTP | cytoplasm | 2.7.4.6 | Hanpo2_16755 | -
nucleoside diphosphate kinase | ATP + GDP => ADP + GTP | cytoplasm | 2.7.4.6 | Hanpo2_16755 | -
nucleoside diphosphate kinase | ATP + IDP => ADP + ITP | cytoplasm | 2.7.4.6 | Hanpo2_16755 | -
nucleoside diphosphate kinase | ATP + dIDP <=> ADP + dITP | cytoplasm | 2.7.4.6 | Hanpo2_16755 | -
nucleoside diphosphate kinase | ATP + dUDP <=> ADP + dUTP | cytoplasm | 2.7.4.6 | Hanpo2_16755 | -
nucleoside-diphosphate kinase (ATP:UDP) | ATP + UDP => ADP + UTP | cytoplasm | 2.7.4.6 | Hanpo2_16755 | -
porphobilinogen synthase | 2 5-aminolevulinate => H+ + 2 H2O + porphobilinogen | cytoplasm | 4.2.1.24 | Hanpo2_88236 | -
hydroxymethylbilane synthase | H2O + 4 porphobilinogen => 4 ammonium + preuroporphyrinogen | cytoplasm | 2.5.1.61 | Hanpo2_15549 | -
uroporphyrinogen-III synthase | preuroporphyrinogen => H2O + uroporphyrinogen III | cytoplasm | 4.2.1.75 | Hanpo2_103670 | -
uroporphyrinogen decarboxylase (uroporphyrinogen III) | 4 H+ + uroporphyrinogen III => 4 CO2 + coproporphyrinogen III | cytoplasm | 4.1.1.37 | Hanpo2_94825 | -
coproporphyrinogen oxidase (O2 required) | coproporphyrinogen III + 2 H+ + oxygen => 2 CO2 + 2 H2O + protoporphyrinogen | cytoplasm | 1.3.3.3 | Hanpo2_15747 | -
proline oxidase (NAD) | FAD + L-proline => 1-pyrroline-5-carboxylate + FADH2 | mitochondrion | 1.5.5.2 | Hanpo2_16911 | -
protoporphyrinogen oxidase | 3 oxygen + 2 protoporphyrinogen => 6 H2O + 2 protoporphyrin | mitochondrion | 1.3.3.4 | HEM14 [YER014W] | -
ferrochelatase | iron(2+) + protoporphyrin => ferroheme b + 2 H+ | mitochondrion | 4.99.1.1 | Hanpo2_16184 | -
Heme O synthase | farnesyl diphosphate + ferroheme b + H2O => diphosphate + heme o | mitochondrion | 2.5.1.- | Hanpo2_15831 | 11788607
purine-nucleoside phosphorylase | nicotinamide ribose + phosphate => alpha-D-ribose 1-phosphate(2-) + H+ + nicotinamide | cytoplasm | 2.4.2.1, 2.4.2.28, 3.2.2.3 | Hanpo2_95162 and Hanpo2_15059 and Hanpo2_76560 | 17482543
guanosine phosphorylase | guanosine + phosphate <=> alpha-D-ribose 1-phosphate(2-) + guanine | cytoplasm | 2.4.2.1 | Hanpo2_76560 | 23670538
inosine phosphorylase | inosine + phosphate <=> alpha-D-ribose 1-phosphate(2-) + hypoxanthine | cytoplasm | 2.4.2.1 | Hanpo2_76560 | 23670538
guanosine phosphorylase | guanosine + phosphate <=> alpha-D-ribose 1-phosphate(2-) + guanine | mitochondrion | 2.4.2.1 | Hanpo2_76560 | 23670538
pyrroline-5-carboxylate reductase | 1-pyrroline-5-carboxylate + 2 H+ + NADPH => L-proline + NADP(+) | cytoplasm | 1.5.1.2 | Hanpo2_15878 | -
S-adenosyl-L-methionine:3-hexaprenyl-4,5-dihydroxylate O-methyltransferase | 3-hexaprenyl-4,5-dihydroxybenzoic acid + S-adenosyl-L-methionine => 3-hexaprenyl-4-hydroxy-5-methoxybenzoic acid + H+ + S-adenosyl-L-homocysteine | mitochondrion | 1.14.13.-, 2.1.1.114, 2.1.1.201, 2.1.1.64, 2.7.-.- | Hanpo2_102882 and Hanpo2_15668 and Hanpo2_97204 and OLD_sce_YLR201C and Hanpo2_15042 and Hanpo2_83748 and Hanpo2_16716 | 15792955
squalene epoxidase (NAD) | H+ + NADH + oxygen + squalene => (S)-2,3-epoxysqualene + H2O + NAD | endoplasmic reticulum | 1.14.14.17 | Hanpo2_17351 | 10622712
squalene epoxidase (NADP) | H+ + NADPH + oxygen + squalene => (S)-2,3-epoxysqualene + H2O + NADP(+) | endoplasmic reticulum | 1.14.14.17 | Hanpo2_17351 | 10622712
tetrahydrofolate aminomethyltransferase | 5,10-methenyl-THF + H2O => 5-formyltetrahydrofolic acid + H+ | mitochondrion | 1.4.4.2, 1.8.1.4, 2.1.2.10 | OLD_sce_YAL044C and Hanpo2_15592 and Hanpo2_91309 and Hanpo2_15589 | -
trans-pentaprenyltranstransferase | isopentenyl diphosphate + pentaprenyl diphosphate => diphosphate + hexaprenyl diphosphate | mitochondrion | 2.5.1.- | Hanpo2_16303 | 2198286
hydroxybenzoate octaprenyltransferase | 4-hydroxybenzoate + hexaprenyl diphosphate => 3-hexaprenyl-4-hydroxybenzoic acid + diphosphate | mitochondrion | 2.5.1.39 | Hanpo2_16458 | -
elongase I (3-oxotetradecanoyl-CoA) | lauroyl-CoA + malonyl-CoA + H+ => CO2 + CoA + 3-oxotetradecanoyl-CoA | endoplasmic reticulum membrane | 2.3.1.199 | Hanpo2_85337 or Hanpo2_87824 | 22345606
B-ketoacyl-CoA reductase ((S)-3-hydroxytetradecanoyl-CoA) | H+ + 3-oxotetradecanoyl-CoA + NADPH => NADP(+) + (S)-3-hydroxytetradecanoyl-CoA | endoplasmic reticulum membrane | 1.1.1.330 | Hanpo2_15214 | 22345606
B-hydroxyacyl-CoA dehydratase (trans-tetradec-2-enoyl-CoA) | (S)-3-hydroxytetradecanoyl-CoA <=> H2O + trans-tetradec-2-enoyl-CoA | endoplasmic reticulum membrane | 4.2.1.134 | Hanpo2_17379 | 22345606
trans-2-enoyl-CoA reductase (n-C14:0CoA) | H+ + NADPH + trans-tetradec-2-enoyl-CoA => myristoyl-CoA + NADP(+) | endoplasmic reticulum membrane | 1.3.1.93 | Hanpo2_15639 | -
elongase I (3-oxopalmitoyl-CoA) | malonyl-CoA + H+ + myristoyl-CoA => CO2 + CoA + 3-oxopalmitoyl-CoA | endoplasmic reticulum membrane | 2.3.1.199 | Hanpo2_85337 or Hanpo2_87824 | 22345606
B-ketoacyl-CoA reductase ((S)-3-hydroxypalmitoyl-CoA) | H+ + 3-oxopalmitoyl-CoA + NADPH => NADP(+) + (S)-3-hydroxypalmitoyl-CoA | endoplasmic reticulum membrane | 1.1.1.330 | Hanpo2_15214 | 22345606
B-hydroxyacyl-CoA dehydratase (trans-hexadec-2-enoyl-CoA) | (S)-3-hydroxypalmitoyl-CoA <=> H2O + trans-hexadec-2-enoyl-CoA | endoplasmic reticulum membrane | 4.2.1.134 | Hanpo2_17379 | 22345606
trans-2-enoyl-CoA reductase (n-C16:0CoA) | H+ + NADPH + trans-hexadec-2-enoyl-CoA => palmitoyl-CoA + NADP(+) | endoplasmic reticulum membrane | 1.3.1.93 | Hanpo2_15639 | -
elongase II (3-oxooctadecanoyl-CoA) | malonyl-CoA + H+ + palmitoyl-CoA => CO2 + CoA + 3-oxooctadecanoyl-CoA | endoplasmic reticulum membrane | 2.3.1.199 | Hanpo2_85337 or Hanpo2_87824 | 22345606
B-ketoacyl-CoA reductase (3-hydroxyoctadecanoyl-CoA) | H+ + 3-oxooctadecanoyl-CoA + NADPH => NADP(+) + 3-hydroxyoctadecanoyl-CoA | endoplasmic reticulum membrane | 1.1.1.330 | Hanpo2_15214 | 22345606
B-hydroxyacyl-CoA dehydratase (trans-octadec-2-enoyl-CoA) | 3-hydroxyoctadecanoyl-CoA <=> H2O + trans-octadec-2-enoyl-CoA | endoplasmic reticulum membrane | 4.2.1.134 | Hanpo2_17379 | 22345606
trans-2-enoyl-CoA reductase (n-C18:0CoA) | H+ + NADPH + trans-octadec-2-enoyl-CoA => stearoyl-CoA + NADP(+) | endoplasmic reticulum membrane | 1.3.1.93 | Hanpo2_15639 | -
elongase II or III (3-oxoicosanoyl-CoA) | malonyl-CoA + H+ + stearoyl-CoA => CO2 + CoA + 3-oxoicosanoyl-CoA | endoplasmic reticulum membrane | 2.3.1.199 | Hanpo2_85337 or Hanpo2_87824 | 22345606
B-ketoacyl-CoA reductase (3-hydroxyicosanoyl-CoA) | H+ + 3-oxoicosanoyl-CoA + NADPH => NADP(+) + 3-hydroxyicosanoyl-CoA | endoplasmic reticulum membrane | 1.1.1.330 | Hanpo2_15214 | 22345606
B-hydroxyacyl-CoA dehydratase (trans-icos-2-enoyl-CoA) | 3-hydroxyicosanoyl-CoA <=> H2O + trans-icos-2-enoyl-CoA | endoplasmic reticulum membrane | 4.2.1.134 | Hanpo2_17379 | 22345606
trans-2-enoyl-CoA reductase (n-C20:0CoA) | H+ + NADPH + trans-icos-2-enoyl-CoA => icosanoyl-CoA + NADP(+) | endoplasmic reticulum membrane | 1.3.1.93 | Hanpo2_15639 | -
elongase II or III (3-oxodocosanoyl-CoA) | malonyl-CoA + H+ + icosanoyl-CoA => CO2 + CoA + 3-oxodocosanoyl-CoA | endoplasmic reticulum membrane | 2.3.1.199 | Hanpo2_85337 or Hanpo2_87824 | 22345606
B-ketoacyl-CoA reductase (3-hydroxydocosanoyl-CoA) | H+ + 3-oxodocosanoyl-CoA + NADPH => NADP(+) + 3-hydroxydocosanoyl-CoA | endoplasmic reticulum membrane | 1.1.1.330 | Hanpo2_15214 | 22345606
B-hydroxyacyl-CoA dehydratase (trans-docos-2-enoyl-CoA) | 3-hydroxydocosanoyl-CoA <=> H2O + trans-docos-2-enoyl-CoA | endoplasmic reticulum membrane | 4.2.1.134 | Hanpo2_17379 | 22345606
trans-2-enoyl-CoA reductase (n-C22:0CoA) | H+ + NADPH + trans-docos-2-enoyl-CoA => docosanoyl-CoA + NADP(+) | endoplasmic reticulum membrane | 1.3.1.93 | Hanpo2_15639 | -
elongase II or III (3-oxotetracosanoyl-CoA) | malonyl-CoA + H+ + docosanoyl-CoA => CO2 + CoA + 3-oxotetracosanoyl-CoA | endoplasmic reticulum membrane | 2.3.1.199 | Hanpo2_85337 or Hanpo2_87824 | 22345606
B-ketoacyl-CoA reductase (3-hydroxytetracosanoyl-CoA) | H+ + 3-oxotetracosanoyl-CoA + NADPH => NADP(+) + 3-hydroxytetracosanoyl-CoA | endoplasmic reticulum membrane | 1.1.1.330 | Hanpo2_15214 | 22345606
B-hydroxyacyl-CoA dehydratase (trans-tetracos-2-enoyl-CoA) | 3-hydroxytetracosanoyl-CoA <=> H2O + trans-tetracos-2-enoyl-CoA | endoplasmic reticulum membrane | 4.2.1.134 | Hanpo2_17379 | 22345606
trans-2-enoyl-CoA reductase (n-C24:0CoA) | H+ + NADPH + trans-tetracos-2-enoyl-CoA => tetracosanoyl-CoA + NADP(+) | endoplasmic reticulum membrane | 1.3.1.93 | Hanpo2_15639 | -
elongase III (3-oxohexacosanoyl-CoA) | malonyl-CoA + H+ + tetracosanoyl-CoA => CO2 + CoA + 3-oxohexacosanoyl-CoA | endoplasmic reticulum membrane | 2.3.1.199 | Hanpo2_85337 or Hanpo2_87824 | 22345606
B-ketoacyl-CoA reductase ((S)-3-hydroxyhexacosanoyl-CoA) | H+ + 3-oxohexacosanoyl-CoA + NADPH => NADP(+) + (S)-3-hydroxyhexacosanoyl-CoA | endoplasmic reticulum membrane | 1.1.1.330 | Hanpo2_15214 | 22345606
B-hydroxyacyl-CoA dehydratase (trans-hexacos-2-enoyl-CoA) | (S)-3-hydroxyhexacosanoyl-CoA <=> H2O + trans-hexacos-2-enoyl-CoA | endoplasmic reticulum membrane | 4.2.1.134 | Hanpo2_17379 | 22345606
trans-2-enoyl-CoA reductase (n-C26:0CoA) | H+ + NADPH + trans-hexacos-2-enoyl-CoA => NADP(+) + hexacosanoyl-CoA | endoplasmic reticulum membrane | 1.3.1.93 | Hanpo2_15639 | -
acyl-CoA oxidase (palmitoleoyl-CoA) | oxygen + palmitoleoyl-CoA(4-) => hydrogen peroxide + trans-2,cis-9-hexadecadienoyl-CoA | peroxisome | 1.3.3.6 | Hanpo2_15513 | 12697341
acyl-CoA oxidase (oleoyl-CoA) | oleoyl-CoA + oxygen => hydrogen peroxide + trans-2,cis-9-octadecadienoyl-CoA | peroxisome | 1.3.3.6 | Hanpo2_15513 | 12697341
acetyl-CoA C-acyltransferase (acetyl-CoA) | CoA + acetoacetyl-CoA => 2 acetyl-CoA | peroxisome | 2.3.1.16 | Hanpo2_16634 or Hanpo2_93183 | 12697341
acetyl-CoA C-acyltransferase (butanoyl-CoA) | CoA + 3-oxohexanoyl-CoA => acetyl-CoA + butanoyl-CoA | peroxisome | 2.3.1.16 | Hanpo2_16634 or Hanpo2_93183 | 12697341
acyl-CoA oxidase (butanoyl-CoA) | oxygen + butanoyl-CoA => hydrogen peroxide + but-2-enoyl-CoA | peroxisome | 1.3.3.6 | Hanpo2_15513 | 12697341
acetyl-CoA C-acyltransferase (hexanoyl-CoA) | CoA + 3-oxooctanoyl-CoA => acetyl-CoA + hexanoyl-CoA | peroxisome | 2.3.1.16 | Hanpo2_16634 or Hanpo2_93183 | 12697341
acyl-CoA oxidase (hexanoyl-CoA) | oxygen + hexanoyl-CoA => hydrogen peroxide + trans-hex-2-enoyl-CoA | peroxisome | 1.3.3.6 | Hanpo2_15513 | 12697341
acetyl-CoA C-acyltransferase (stearoyl-CoA) | CoA + 3-oxoicosanoyl-CoA => acetyl-CoA + stearoyl-CoA | peroxisome | 2.3.1.16 | Hanpo2_16634 or Hanpo2_93183 | 12697341
acyl-CoA oxidase (octadecanoyl-CoA) | oxygen + stearoyl-CoA => hydrogen peroxide + trans-octadec-2-enoyl-CoA | peroxisome | 1.3.3.6 | Hanpo2_15513 | -
acetyl-CoA C-acyltransferase (icosanoyl-CoA) | CoA + 3-oxodocosanoyl-CoA => acetyl-CoA + icosanoyl-CoA | peroxisome | 2.3.1.16 | Hanpo2_16634 or Hanpo2_93183 | 12697341
acyl-CoA oxidase (icosanoyl-CoA) | oxygen + icosanoyl-CoA => hydrogen peroxide + trans-icos-2-enoyl-CoA | peroxisome | 1.3.3.6 | Hanpo2_15513 | 12697341
acetyl-CoA C-acyltransferase (docosanoyl-CoA) | CoA + 3-oxotetracosanoyl-CoA => acetyl-CoA + docosanoyl-CoA | peroxisome | 2.3.1.16 | Hanpo2_16634 or Hanpo2_93183 | 12697341
acyl-CoA oxidase (docosanoyl-CoA) | oxygen + docosanoyl-CoA => hydrogen peroxide + trans-docos-2-enoyl-CoA | peroxisome | 1.3.3.6 | Hanpo2_15513 | 12697341
acetyl-CoA C-acyltransferase (cis-tetradec-7-enoyl-CoA) | CoA + 3-oxo-cis-hexadec-9-enoyl-CoA => acetyl-CoA + cis-tetradec-7-enoyl-CoA | peroxisome | 2.3.1.16 | Hanpo2_16634 or Hanpo2_93183 | 12697341
acyl-CoA oxidase (cis-tetradec-7-enoyl-CoA) | oxygen + cis-tetradec-7-enoyl-CoA => hydrogen peroxide + trans-2,cis-7-tetradecadienoyl-CoA | peroxisome | 1.3.3.6 | Hanpo2_15513 | 12697341
acetyl-CoA C-acyltransferase (cis-dodec-5-enoyl-CoA) | CoA + 3-oxo-cis-tetradec-7-enoyl-CoA => acetyl-CoA + cis-dodec-5-enoyl-CoA | peroxisome | 2.3.1.16 | Hanpo2_16634 or Hanpo2_93183 | 12697341
acyl-CoA oxidase (cis-dodec-5-enoyl-CoA) | oxygen + cis-dodec-5-enoyl-CoA => hydrogen peroxide + trans-2,cis-5-dodecadienoyl-CoA | peroxisome | 1.3.3.6 | Hanpo2_15513 | 12697341
acetyl-CoA C-acyltransferase (cis-dec-3-enoyl-CoA) | CoA + 3-oxo-cis-dodec-5-enoyl-CoA => acetyl-CoA + cis-dec-3-enoyl-CoA | peroxisome | 2.3.1.16 | Hanpo2_16634 or Hanpo2_93183 | 12697341
acetyl-CoA C-acyltransferase (cis-hexadec-7-enoyl-CoA) | CoA + 3-oxo-cis-octadec-9-enoyl-CoA => acetyl-CoA + cis-hexadec-7-enoyl-CoA | peroxisome | 2.3.1.16 | Hanpo2_16634 or Hanpo2_93183 | 12697341
acyl-CoA oxidase (cis-hexadec-7-enoyl-CoA) | oxygen + cis-hexadec-7-enoyl-CoA => hydrogen peroxide + trans-2,cis-7-hexadecadienoyl-CoA | peroxisome | 1.3.3.6 | Hanpo2_15513 | 12697341
acetyl-CoA C-acyltransferase (cis-tetradec-5-enoyl-CoA) | CoA + 3-oxo-cis-hexadec-7-enoyl-CoA => acetyl-CoA + cis-tetradec-5-enoyl-CoA | peroxisome | 2.3.1.16 | Hanpo2_16634 or Hanpo2_93183 | 12697341
acyl-CoA oxidase (cis-tetradec-5-enoyl-CoA) | oxygen + cis-tetradec-5-enoyl-CoA => hydrogen peroxide + trans-2,cis-5-tetradecadienoyl-CoA | peroxisome | 1.3.3.6 | Hanpo2_15513 | 12697341
acetyl-CoA C-acyltransferase (cis-dodec-3-enoyl-CoA) | CoA + 3-oxo-cis-tetradec-5-enoyl-CoA => acetyl-CoA + cis-dodec-3-enoyl-CoA | peroxisome | 2.3.1.16 | Hanpo2_16634 or Hanpo2_93183 | 12697341
raffinose invertase | raffinose => D-fructose + melibiose | extracellular | 5.3.1.16 | Hanpo2_76992 | 4967422
glycerol-3-phosphate dehydrogenase (fad) | FAD + glycerol 3-phosphate => dihydroxyacetone phosphate + FADH2 | mitochondrion | 1.1.5.3 | Hanpo2_16889 | -
glycerol-3-phosphate dehydrogenase (NAD) | dihydroxyacetone phosphate + H+ + NADH => glycerol 3-phosphate + NAD | mitochondrion | 1.1.1.8 | Hanpo2_16566 | -